Curated chemical-gene interactions, Comparative Toxicogenomics Database (part 4 of 4)
Organism: Homo sapiens

- the compound binds to and results in decreased stability of SERPINE1 protein (PMID 21280128)
- U 0126 inhibits the reaction [the compound results in increased expression of SERPINE1 mRNA] (PMID 11504687)
- VTN protein inhibits the reaction [the compound results in decreased stability of SERPINE1 protein] (PMID 21280127, 21280128)
- SERPINF2 protein binds to the compound (PMID 23896426)
- SERPING1 protein binds to the compound (PMID 23896426)
- trichostatin A inhibits the reaction [the compound affects the expression of SFPQ mRNA] (PMID 14575637)
- SLC11A2 protein results in increased transport of the compound (PMID 22736759)
- trichostatin A inhibits the reaction [the compound affects the expression of SLC2A5 mRNA] (PMID 14575637)
- trichostatin A inhibits the reaction [the compound affects the expression of SLC35A4 mRNA] (PMID 14575637)
- trichostatin A inhibits the reaction [the compound affects the expression of SLC38A2 mRNA] (PMID 14575637)
- the compound inhibits the reaction [SLC40A1 protein results in increased export of Manganese] (PMID 22178646)
- Calcium inhibits the reaction [SLC8A1 protein results in increased uptake of the compound] (PMID 10329968)
- SLC8A1 protein results in increased uptake of the compound (PMID 10329968)
- Sodium promotes the reaction [SLC8A1 protein results in increased uptake of the compound] (PMID 10329968)
- trichostatin A inhibits the reaction [the compound affects the expression of SNCG mRNA] (PMID 14575637)
- trichostatin A inhibits the reaction [the compound affects the expression of SPINT2 mRNA] (PMID 14575637)
- trichostatin A inhibits the reaction [the compound affects the expression of SPMAP2 mRNA] (PMID 14575637)
- chromium hexavalent ion inhibits the reaction [the compound results in increased phosphorylation of SRC protein] (PMID 19403854)
- U 0126 inhibits the reaction [the compound results in increased phosphorylation of SRC protein] (PMID 19403854)
- STAT1 protein affects the reaction [chromium hexavalent ion inhibits the reaction [the compound results in increased expression of VEGFA mRNA]] (PMID 19403854)
- 2-((aminocarbonyl)amino)-5-(4-fluorophenyl)-3-thiophenecarboxamide inhibits the reaction [[the compound co-treated with lipopolysaccharide, E. coli O26-B6] results in increased phosphorylation of STAT3 protein] (PMID 35623502)
- N'-(7-fluoroH-pyrrolo(1,2-a)quinoxalin-4-yl)pyrazine-2-carbohydrazide promotes the reaction [[the compound co-treated with lipopolysaccharide, E. coli O26-B6] results in increased phosphorylation of STAT3 protein] (PMID 35623502)
- [the compound co-treated with lipopolysaccharide, E. coli O26-B6] results in increased phosphorylation of STAT3 protein (PMID 35623502)
- trichostatin A inhibits the reaction [the compound affects the expression of SVS4 mRNA] (PMID 14575637)
- trichostatin A inhibits the reaction [the compound affects the expression of SVS6 mRNA] (PMID 14575637)
- trichostatin A inhibits the reaction [the compound affects the expression of TCRB-J mRNA] (PMID 14575637)
- [nickel chloride results in increased abundance of the compound] which results in increased expression of TET1 mRNA (PMID 34571076)
- [nickel chloride results in increased abundance of the compound] which results in increased expression of TET2 mRNA (PMID 34571076)
- TF protein binds to the compound (PMID 23896426)
- trichostatin A inhibits the reaction [the compound affects the expression of TFAP2B mRNA] (PMID 14575637)
- [nickel chloride results in increased abundance of the compound] which results in increased expression of TNF mRNA (PMID 31943712)
- the compound results in increased expression of and results in increased secretion of TNF protein (PMID 7864660)
- Resveratrol inhibits the reaction [[nickel chloride results in increased abundance of the compound] which results in increased expression of TNF mRNA] (PMID 31943712)
- Zinc Sulfate inhibits the reaction [the compound results in increased secretion of TNF protein] (PMID 7747530)
- [cobalt ferrite binds to the compound] which results in increased expression of TP53 protein (PMID 36073959)
- the compound results in increased expression of and results in increased phosphorylation of TP53 protein (PMID 24068677)
- [Quercetin analog co-treated with the compound] results in increased expression of TP53 protein (PMID 20577783)
- trichostatin A inhibits the reaction [the compound affects the expression of TRPC6 mRNA] (PMID 14575637)
- trichostatin A inhibits the reaction [the compound affects the expression of TSC1 mRNA] (PMID 14575637)
- TTR protein binds to the compound (PMID 23896426)
- trichostatin A inhibits the reaction [the compound affects the expression of TYRO3 mRNA] (PMID 14575637)
- trichostatin A inhibits the reaction [the compound affects the expression of UNC93B1 mRNA] (PMID 14575637)
- trichostatin A inhibits the reaction [the compound affects the expression of VAMP7 mRNA] (PMID 14575637)
- trichostatin A inhibits the reaction [the compound affects the expression of VDR mRNA] (PMID 14575637)
- 2-(2-amino-3-methoxyphenyl)-4H-1-benzopyran-4-one inhibits the reaction [[nickel chloride results in increased abundance of the compound] which results in increased secretion of VEGFA protein] (PMID 30724446)
- 2-(4-morpholinyl)-8-phenyl-4H-1-benzopyran-4-one inhibits the reaction [[nickel chloride results in increased abundance of the compound] which results in increased secretion of VEGFA protein] (PMID 30724446)
- AG 1879 inhibits the reaction [the compound results in increased expression of VEGFA mRNA] (PMID 19403854)
- AICA ribonucleotide inhibits the reaction [[nickel chloride results in increased abundance of the compound] which results in increased secretion of VEGFA protein] (PMID 30724446)
- chromium hexavalent ion inhibits the reaction [the compound results in increased expression of and results in increased secretion of VEGFA protein] (PMID 19403854)
- chromium hexavalent ion inhibits the reaction [the compound results in increased expression of VEGFA mRNA] (PMID 19403854)
- Hydrocortisone inhibits the reaction [the compound results in increased expression of VEGFA protein] (PMID 9390328)
- [nickel chloride results in increased abundance of the compound] which results in increased secretion of VEGFA protein (PMID 30724446)
- the compound results in increased expression of and results in increased secretion of VEGFA protein (PMID 19403854)
- U 0126 inhibits the reaction [[nickel chloride results in increased abundance of the compound] which results in increased secretion of VEGFA protein] (PMID 30724446)
- U 0126 inhibits the reaction [the compound results in increased expression of VEGFA mRNA] (PMID 19403854)
- trichostatin A inhibits the reaction [the compound affects the expression of VMN2R37 mRNA] (PMID 14575637)
- trichostatin A inhibits the reaction [the compound affects the expression of VPS35 mRNA] (PMID 14575637)
- VTN protein binds to the compound (PMID 23896426)
- trichostatin A inhibits the reaction [the compound affects the expression of WBP1 mRNA] (PMID 14575637)
- trichostatin A inhibits the reaction [the compound affects the expression of XIST mRNA] (PMID 14575637)
- trichostatin A inhibits the reaction [the compound affects the expression of ZIC3 mRNA] (PMID 14575637)

Effects on cell and tissue processes:
- [cobalt ferrite binds to the compound] which results in decreased activation of protein kinase B activity, in MCF-7 Cells (PMID 36073959)
- [nickel chloride results in increased abundance of the compound] which results in increased apoptotic body, in Bronchi, Epithelial Cells, Cell Line (PMID 31943712)
- [nickel chloride results in increased abundance of the compound] which results in increased apoptotic chromosome condensation, in Bronchi, Epithelial Cells, Cell Line (PMID 31943712)
- the compound analog results in increased apoptotic DNA fragmentation, in Hep G2 Cells (PMID 23776134)
- Acetylcysteine inhibits the reaction [[nickel chloride results in increased abundance of the compound] which results in increased apoptotic process], in Bronchi, Epithelial Cells, Cell Line (PMID 31943712)
- [Lead co-treated with Cadmium co-treated with Mercury co-treated with Copper co-treated with Zinc co-treated with Manganese co-treated with Chromium co-treated with the compound] results in increased apoptotic process, in Hepatocytes, Cell Line (PMID 29115570)
- Luteolin inhibits the reaction [[Lead co-treated with Cadmium co-treated with Mercury co-treated with Copper co-treated with Zinc co-treated with Manganese co-treated with Chromium co-treated with the compound] results in increased apoptotic process], in Hepatocytes, Cell Line (PMID 29115570)
- [nickel chloride results in increased abundance of the compound] which results in increased apoptotic process, in Bronchi, Epithelial Cells, Cell Line (PMID 31943712)
- [the compound co-treated with austenitic steel analog] results in increased apoptotic process, in Human Umbilical Vein Endothelial Cells (PMID 23638002)
- the compound results in increased apoptotic process, in U937 Cells (PMID 24840272)
- Resveratrol inhibits the reaction [[nickel chloride results in increased abundance of the compound] which results in increased apoptotic process], in Bronchi, Epithelial Cells, Cell Line (PMID 31943712)
- [nickel chloride results in increased abundance of the compound] which results in increased cell death, in Lung, Cell Line, Tumor (PMID 30724446)
- the compound inhibits the reaction [di-2-pyridylketone-4,4-dimethyl-3-thiosemicarbazone results in increased cell death], in MCF-7 Cells (PMID 25130544)
- the compound results in increased cell death, in Ovary, Cell Line, Tumor (PMID 26378417)
- the compound results in increased cell death, in Neurons, Cell Line, Tumor (PMID 26378417)
- the compound analog results in decreased cell population proliferation, in Hep G2 Cells (PMID 23776134)
- [the compound co-treated with austenitic steel analog] results in increased cell population proliferation, in Human Umbilical Vein Endothelial Cells (PMID 23638002)
- the compound inhibits the reaction [3-aminopyridine-2-carboxaldehyde thiosemicarbazone results in decreased cell population proliferation], in HL-60 Cells (PMID 25130544)
- the compound inhibits the reaction [di-2-pyridylketone-4,4-dimethyl-3-thiosemicarbazone results in decreased cell population proliferation], in HL-60 Cells (PMID 25130544)
- [nickel sulfate results in increased abundance of the compound] which results in increased cell population proliferation, in Bronchi, Epithelial Cells, Cell Line, Transformed (PMID 37061066)
- Acetylcysteine inhibits the reaction [[nickel chloride results in increased abundance of the compound] which results in decreased cellular metabolic process], in Bronchi, Epithelial Cells, Cell Line (PMID 31943712)
- [Lead co-treated with Cadmium co-treated with Mercury co-treated with Copper co-treated with Zinc co-treated with Manganese co-treated with Chromium co-treated with the compound] results in decreased cellular metabolic process, in Hepatocytes, Cell Line (PMID 29115570)
- Luteolin inhibits the reaction [[Lead co-treated with Cadmium co-treated with Mercury co-treated with Copper co-treated with Zinc co-treated with Manganese co-treated with Chromium co-treated with the compound] results in decreased cellular metabolic process], in Hepatocytes, Cell Line (PMID 29115570)
- [MAPT protein mutant form results in increased susceptibility to the compound] which results in decreased cellular metabolic process, in Stem Cells, Neurons (PMID 31953414)
- [nickel chloride results in increased abundance of the compound] which results in decreased cellular metabolic process, in Bronchi, Epithelial Cells, Cell Line (PMID 31943712)
- the compound results in decreased cellular metabolic process, in Stem Cells, Neurons (PMID 31953414)
- the compound results in decreased cellular metabolic process, in Neurons, Cell Line, Tumor (PMID 31953414)
- Resveratrol inhibits the reaction [[nickel chloride results in increased abundance of the compound] which results in decreased cellular metabolic process], in Bronchi, Epithelial Cells, Cell Line (PMID 31943712)
- the compound results in increased cellular response to xenobiotic stimulus, in Myeloid Progenitor Cells, Cell Line, Tumor (PMID 23624239)
- the compound results in increased cellular response to xenobiotic stimulus, in Dendritic Cells, Cells, Cultured (PMID 23624239)
- [nickel chloride results in increased abundance of the compound] which results in decreased DNA methylation on cytosine within a CG sequence, in Bronchi, Epithelial Cells, Cell Line (PMID 34571076)
- [[nickel chloride results in increased abundance of the compound] which results in decreased DNA methylation on cytosine within a CG sequence] which results in decreased methylation of ANGPTL4 promoter, in Bronchi, Epithelial Cells, Cell Line (PMID 34571076)
- [Benzene co-treated with Benzo(a)pyrene co-treated with Arsenic co-treated with the compound co-treated with Lead co-treated with Cadmium co-treated with Vehicle Emissions] results in increased extracellular vesicle, in Skin, Epidermis (PMID 34044057)
- the compound affects glucose homeostasis, in Plasma (PMID 27623387)
- the compound analog results in decreased glutathione biosynthetic process, in Hep G2 Cells (PMID 23776134)
- the compound results in increased histone H3-K4 dimethylation, in Leukocytes, Mononuclear (PMID 21385672)
- the compound results in increased hydrogen peroxide biosynthetic process, in Neutrophils (PMID 20632048)
- the compound results in increased hypochlorous acid biosynthetic process, in Neutrophils (PMID 20632048)
- [cobalt ferrite binds to the compound] which results in increased lipid oxidation, in MCF-7 Cells (PMID 36073959)
- [[cobalt ferrite binds to the compound] which results in increased lipid oxidation] which results in increased abundance of Thiobarbituric Acid Reactive Substances, in MCF-7 Cells (PMID 36073959)
- the compound inhibits the reaction [Arachidonic Acid results in increased magnesium ion transport], in Blood Platelets, Cells, Cultured (PMID 2125206)
- the compound affects mannosylation, in Skin, Cell Line, Tumor (PMID 3667605)
- [Lead co-treated with Cadmium co-treated with Mercury co-treated with Copper co-treated with Zinc co-treated with Manganese co-treated with Chromium co-treated with the compound] results in increased mitochondrial depolarization, in Hepatocytes, Cell Line, Mitochondria (PMID 29115570)
- Luteolin affects the reaction [[Lead co-treated with Cadmium co-treated with Mercury co-treated with Copper co-treated with Zinc co-treated with Manganese co-treated with Chromium co-treated with the compound] results in increased mitochondrial depolarization], in Hepatocytes, Cell Line, Mitochondria (PMID 29115570)
- [cobalt ferrite binds to the compound] which results in increased negative regulation of cell adhesion, in MCF-7 Cells (PMID 36073959)
- [cobalt ferrite binds to the compound] which results in increased negative regulation of cell migration, in MCF-7 Cells (PMID 36073959)
- [cobalt ferrite binds to the compound] which results in increased negative regulation of glutathione peroxidase activity, in MCF-7 Cells (PMID 36073959)
- [cobalt ferrite binds to the compound] which results in increased negative regulation of phosphatidylinositol 3-kinase activity, in MCF-7 Cells (PMID 36073959)
- [cobalt ferrite binds to the compound] which results in increased negative regulation of superoxide dismutase activity, in MCF-7 Cells (PMID 36073959)
- the compound affects oligosaccharide-lipid intermediate biosynthetic process, in Skin, Cell Line, Tumor (PMID 3667605)
- [the compound co-treated with Carbon] results in increased peptidyl-methionine oxidation, in Pulmonary Alveoli, Epithelial Cells, Cell Line, Tumor (PMID 25979628)
- the compound results in increased peptidyl-methionine oxidation, in Pulmonary Alveoli, Epithelial Cells, Cell Line, Tumor (PMID 25979628)
- [Asbestos, Serpentine results in increased abundance of [Magnesium co-treated with Chromium co-treated with the compound co-treated with Cobalt]] which results in increased positive regulation of apoptotic process, in THP-1 Cells, Human Umbilical Vein Endothelial Cells (PMID 38605572)
- [cobalt ferrite binds to the compound] which results in increased positive regulation of apoptotic process, in MCF-7 Cells (PMID 36073959)
- the compound results in increased positive regulation of apoptotic process, in A549 Cells (PMID 26039747)
- [the compound co-treated with Carbon] results in increased positive regulation of autophagy, in Pulmonary Alveoli, Epithelial Cells, Cell Line, Tumor (PMID 25979628)
- the compound results in decreased positive regulation of autophagy, in Pulmonary Alveoli, Epithelial Cells, Cell Line, Tumor (PMID 25979628)
- the compound results in increased positive regulation of cell death, in Pulmonary Alveoli, Epithelial Cells, Cell Line, Tumor (PMID 25979628)
- the compound results in increased positive regulation of dendritic cell chemotaxis, in Skin (PMID 24768652)
- the compound results in increased positive regulation of eosinophil extravasation, in Skin (PMID 24768652)
- the compound results in increased positive regulation of epithelial to mesenchymal transition, in Lung, Epithelial Cells, Cell Line (PMID 26780400)
- SATB2 protein promotes the reaction [the compound results in increased positive regulation of epithelial to mesenchymal transition], in Lung, Epithelial Cells, Cell Line (PMID 26780400)
- [the compound co-treated with Carbon] results in increased positive regulation of ERK1 and ERK2 cascade, in Pulmonary Alveoli, Epithelial Cells, Cell Line, Tumor (PMID 25979628)
- the compound results in increased positive regulation of ERK1 and ERK2 cascade, in Pulmonary Alveoli, Epithelial Cells, Cell Line, Tumor (PMID 25979628)
- the compound results in increased positive regulation of histone H3-K9 acetylation, in Leukocytes, Mononuclear (PMID 21385672)
- the compound results in increased positive regulation of innate immune response, in Skin (PMID 24768652)
- the compound results in increased positive regulation of NIK/NF-kappaB signaling, in Neutrophils (PMID 20632048)
- [Asbestos, Serpentine results in increased abundance of [Magnesium co-treated with Chromium co-treated with the compound co-treated with Cobalt]] which results in increased positive regulation of reactive oxygen species biosynthetic process, in THP-1 Cells, Human Umbilical Vein Endothelial Cells (PMID 38605572)
- [cobalt ferrite binds to the compound] which results in increased positive regulation of reactive oxygen species biosynthetic process, in MCF-7 Cells (PMID 36073959)
- the compound results in increased positive regulation of T cell extravasation, in Skin (PMID 24768652)
- the compound results in increased positive regulation of T-helper 17 type immune response, in Skin (PMID 24768652)
- the compound results in increased positive regulation of T-helper 1 type immune response, in Skin (PMID 24768652)
- Acetylcysteine inhibits the reaction [[[nickel chloride results in increased abundance of the compound] which affects reactive oxygen species metabolic process] which results in increased abundance of Reactive Oxygen Species], in Bronchi, Epithelial Cells, Cell Line, Intracellular Space (PMID 31943712)
- the compound analog results in increased reactive oxygen species metabolic process, in Hep G2 Cells (PMID 23776134)
- [the compound binds to SERPINA1 protein modified form] which results in increased reactive oxygen species metabolic process (PMID 25579632)
- [nickel chloride results in increased abundance of the compound] which affects reactive oxygen species metabolic process, in Bronchi, Epithelial Cells, Cell Line, Intracellular Space (PMID 31943712)
- [[nickel chloride results in increased abundance of the compound] which affects reactive oxygen species metabolic process] which results in increased abundance of Reactive Oxygen Species, in Bronchi, Epithelial Cells, Cell Line, Intracellular Space (PMID 31943712)
- Resveratrol inhibits the reaction [[[nickel chloride results in increased abundance of the compound] which affects reactive oxygen species metabolic process] which results in increased abundance of Reactive Oxygen Species], in Bronchi, Epithelial Cells, Cell Line, Intracellular Space (PMID 31943712)
- the compound affects regulation of blood pressure, in Cardiovascular System (PMID 26090776, 33372530)
- [Industrial Waste results in increased abundance of the compound] which affects regulation of mitochondrial DNA metabolic process, in Blood Cells, Mitochondria (PMID 32387852)
- the compound analog affects regulation of mitochondrial membrane potential, in Hep G2 Cells (PMID 23776134)
- [Industrial Waste results in increased abundance of the compound] which affects regulation of telomere maintenance via telomere lengthening, in Blood Cells, Telomere (PMID 32387852)
- [Lead co-treated with Cadmium co-treated with Mercury co-treated with Copper co-treated with Zinc co-treated with Manganese co-treated with Chromium co-treated with the compound] results in increased release of cytochrome c from mitochondria, in Hepatocytes, Cell Line, Mitochondria (PMID 29115570)
- Luteolin affects the reaction [[Lead co-treated with Cadmium co-treated with Mercury co-treated with Copper co-treated with Zinc co-treated with Manganese co-treated with Chromium co-treated with the compound] results in increased release of cytochrome c from mitochondria], in Hepatocytes, Cell Line, Mitochondria (PMID 29115570)
- the compound results in decreased renal system process, in Kidney, Kidney Glomerulus (PMID 33933337)
- the compound results in increased response to oxidative stress, in Urine (PMID 33467519)
- the compound affects response to stress, in Skin, Cell Line, Tumor (PMID 3667605)
- [nickel sulfate results in increased abundance of the compound] which affects RNA methylation, in Bronchi, Epithelial Cells, Cell Line, Transformed (PMID 37061066)
- [[nickel sulfate results in increased abundance of the compound] which affects RNA methylation] which results in increased abundance of 6-methyladenine, in Bronchi, Epithelial Cells, Cell Line, Transformed (PMID 37061066)
- the compound results in increased superoxide anion generation, in Neutrophils (PMID 20632048)
- [[nickel sulfate results in increased abundance of the compound] which co-treated with CGA protein] results in decreased testosterone biosynthetic process, in Leydig Cells, Cells, Cultured (PMID 31734292)

Compound: Nickel (MeSH D009532)
